A biochemical reaction

Equation
4-Hydroxy-L-glutamate + 2-Oxoglutarate <=> 4-Hydroxy-2-oxoglutarate + L-Glutamate

Compounds
* L-Glutamate (C00025, C5H9NO4)
* 2-Oxoglutarate (C00026, C5H6O5)
* 4-Hydroxy-2-oxoglutarate (C01127, C5H6O6)
* 4-Hydroxy-L-glutamate (C03079, C5H9NO5)

Substrate-product pairs
* L-Glutamate / 2-Oxoglutarate (RC00006)
* 4-Hydroxy-2-oxoglutarate / 4-Hydroxy-L-glutamate (RC00006)

This reaction is 4-hydroxy-L-glutamate:2-oxoglutarate aminotransferase.
KEGG reaction R03266

Enzymes
* 4-hydroxyglutamate transaminase (EC 2.6.1.23)

Cross-references
* RHEA: 10483
